clorophene
Xenopus laevis, Comparative Toxicogenomics Database, MeSH C004660

Interactions in context:
- clorophene inhibits the reaction [[6-fluorotestosterone co-treated with Norgestrel] binds to and results in increased activity of AR.L protein] (PMID 33049310)
- clorophene binds to and results in increased activity of ESR1.L protein (PMID 33049310)
- clorophene binds to and results in increased activity of ESR2.L protein (PMID 33049310)
- clorophene binds to and results in increased activity of THRA.L protein (PMID 33049310)
